MNXR155038: (9Z,12Z,15Z)-octadecatrienoyl-l-carnitine:carnitine antiport (Cytosol to mitochondira)

Reaction: (R)-carnitine [side 1] + Alpha-Linolenyl carnitine [side 2] = (R)-carnitine [side 2] + Alpha-Linolenyl carnitine [side 1]
Mass and charge balanced. Transport between compartments.
Compounds:
- (R)-carnitine (MNXM1105737; chebi:16347), C7H15NO3, charge 0, SMILES C[N+](C)(C)C[C@H](O)CC(=O)[O-]
- Alpha-Linolenyl carnitine (MNXM1372416; chebi:185041), C25H43NO4, charge 0, SMILES CC/C=C\C/C=C\C/C=C\CCCCCCCC(=O)O[C@@H](CCC(=O)[O-])[N+](C)(C)C

The same reaction in each source database:
- BiGG CARN1839Z12Z15Zt_m ((9Z,12Z,15Z)-octadecatrienoyl-l-carnitine:carnitine antiport (Cytosol to mitochondira)): L-Carnitine [cytosol] + Alpha-linolenyl carnitine [mitochondrion] = L-Carnitine [mitochondrion] + Alpha-linolenyl carnitine [cytosol]
